EC 1.5.1.3: dihydrofolate reductase (BRENDA) (part 13 of 34)
Reaction: 5,6,7,8-tetrahydrofolate + NADP+ = 7,8-dihydrofolate + NADPH + H+

Inhibitors (-) (continued):
- trimethoprim; Bacteria, Escherichia coli, Gallus gallus, Homo sapiens, Lacticaseibacillus casei, Mus musculus, vertebrata, Bos taurus, Crithidia fasciculata, Sus scrofa, Strigomonas oncopelti, Salmonella enterica subsp. enterica serovar Typhimurium, Glycine max, Plasmodium berghei, Saccharomyces cerevisiae, Candida albicans, Burkholderia cepacia, Neisseria gonorrhoeae, Mycolicibacterium phlei, Pneumocystis carinii, Trypanosoma brucei, Human gammaherpesvirus 8, Heliothis virescens, Mycobacterium avium, Babesia gibsoni, Toxoplasma gondii, Staphylococcus aureus, Streptococcus mitis, Streptococcus pneumoniae, Pneumocystis jirovecii, Bacillus anthracis, Brugia malayi, Leishmania major, Wuchereria bancrofti [Kraut 1987, Freisheim 1984, Roth 1986, Gutteridge 1969, Oe 1983, Iwai 1981, Poe 1979, Joyner 1984, Ratnam 1987, Ferone 1970, Nagelschmidt 1972, Baccanari 1989, Burns 1989, Baccanari 1984, Al-Rubeai 1986, Gauldie 1973, Delves 1993, Gamarro 1995, Cinquina 2000, Walker 2000, Boeck 2007, Aboge 2008, Gangjee 2008c, Oefner 2009, Bowker 2009]
- trimethoprim; further papers [Cody 2009b, Banjanac 2009, Gangjee 2008d, Beierlein 2008, Gangjee 2009b, Lee 2010, Beierlein 2010, Cody 2013, Gibson 2016, Perez-Abraham 2016, Bibi 2021, Tobias 2018]
- trimethoprim (50% inhibition at 0.027 mM, recombinant rat-derived enzyme, 50% inhibition at 0.0032 mM, recombinant human-derived enzyme); Pneumocystis jirovecii [Cody 2005b]
- trimethoprim (50% inhibition at 0.254 mM); Staphylococcus aureus [Sekiguchi 2005]
- trimethoprim (IC50 value around 0.01 mM); Danio rerio [Kao 2008]
- trimethoprim (IC50 value around 0.07 mM); Homo sapiens [Kao 2008]
- trimethoprim (IC50: 0.0048 mM); Moritella profunda [Xu 2003]
- trimethoprim (IC50: 0.0165 mM); Mycobacterium tuberculosis [White 2004]
- trimethoprim (IC50: 0.0825 mM); Homo sapiens [White 2004]
- trimethoprim (binding structure, overview); Bacillus anthracis [Bourne 2009]
- trimethoprim (competitive inhibition); Leishmania braziliensis, Leishmania panamensis, Trypanosoma cruzi [Osorio 2013]
- trimethoprim (conformational changes in the Met20 loop on ligand binding, inhibitor binding thermodynamics, binding structure determined with wild-type and mutant enzymes, crystal structures, single type of independent enzyme binding site, overview); Staphylococcus aureus [Heaslet 2009]
- trimethoprim (folate antagonist drug); Bacteria, Mammalia, Mus musculus [Freisheim 1984, Haber 1981]
- trimethoprim (hDHFR-1 is much more resistant than hDHFR-2); Haloferax volcanii [Ortenberg 2000]
- trimethoprim (inhibition of the wild-type enzyme, but 74fold less of the resistant mutant F98Y); Staphylococcus aureus [Frey 2009]
- trimethoprim (pH 7.0); Cryptosporidium hominis, Toxoplasma gondii [Pelphrey 2007]
- trimethoprim (poor inhibitor); Pneumocystis carinii [Ma 2000]
- trimethoprim (recombinant enzyme); Homo sapiens [Cinquina 2000]
- trimethoprim (resistance of enterobacteria generally occurs through the acquisition of a TMP-insensitive DHFR); Klebsiella pneumoniae [Lamb 2014]
- trimethoprim (use in yeast protein fragment complementation assay system to prevent endogenous dihydrofolate reductase activity); Saccharomyces cerevisiae [Shibasaki 2008]
- trimethoprim (weak inhibition); Mycobacterium tuberculosis [Kumar 2010]
- trimethoprim (wild-type and mutant); Plasmodium vivax [Tahar 2001]
- trimethoprim (wild-type, 50% inhibition at 0.0089 mM); Halalkalibacterium halodurans [Redecke 2007]
- trimethoprim-sulfamethoxazole (resistance of enterobacteria generally occurs through the acquisition of a TMP-insensitive DHFR); Klebsiella pneumoniae [Lamb 2014]
- trimetrexate; Pneumocystis carinii, Rattus norvegicus, Homo sapiens, Trypanosoma cruzi, Toxoplasma gondii, Escherichia coli, Trypanosoma brucei [Ma 2000, Gangjee 2008a, Schormann 2008, Gangjee 2008d, Gangjee 2009b, Gibson 2016]
- trimetrexate (no increase in inhibitory activity in low-folate medium); Trypanosoma brucei [Sienkiewicz 2008]
- trimetrexate (recombinant enzyme); Pneumocystis carinii [Delves 1993]
- tylophorinidine (plant alkaloid); Lactobacillus leichmannii [Rao 2000]
- Urea; Glycine max, Saccharomyces cerevisiae, Candida albicans [Ratnam 1987, Nagelschmidt 1972, Baccanari 1989]
- Urea (3 M, 15% inhibition); Escherichia coli [Baccanari 1975]
- Urea (at concentration 3-4 M complete inactivation); Lactobacillus leichmannii [Rao 2000]
- Urea (inactivation); Enterococcus faecium [Nixon 1968]
- Urea (recombinant enzyme, above 4 M); Pneumocystis carinii [Delves 1993]
- vitexin; Brugia malayi, Wuchereria bancrofti [Tobias 2018]
- WR99210; Plasmodium falciparum, Plasmodium vivax, Trypanosoma brucei [Japrung 2007, Kamchonwongpaisan 2007, ONeil 2007, Vanichtanankul 2011]
- WR99210 (a known TbDHFR inhibitor); Trypanosoma brucei brucei, Trypanosoma cruzi [Kimuda 2019]
- WR99210 (and PS-15 W99210 prodrug. Active site binding structure of wild-type enzyme, and mutants C59R/S108N and A16V/N51I/C59R/S108N, overview); Plasmodium falciparum [Adane 2008]
- WR99210 (docking analysis, overview); Plasmodium falciparum [Adane 2009]
- ZINC00057846; Trypanosoma brucei brucei, Trypanosoma cruzi [Kimuda 2019]
- ZINC00359797; Trypanosoma brucei brucei, Trypanosoma cruzi [Kimuda 2019]
- ZINC0058117; Trypanosoma brucei brucei, Trypanosoma cruzi [Kimuda 2019]
- ZINC00612219; Trypanosoma brucei brucei, Trypanosoma cruzi [Kimuda 2019]
- ZINC00630525; Trypanosoma brucei brucei, Trypanosoma cruzi [Kimuda 2019]
- ZINC00677623; Trypanosoma brucei brucei, Trypanosoma cruzi [Kimuda 2019]
- ZINC00809143; Trypanosoma brucei brucei, Trypanosoma cruzi [Kimuda 2019]
- ZINC01003765; Trypanosoma brucei brucei, Trypanosoma cruzi [Kimuda 2019]
- ZINC02177983; Trypanosoma brucei brucei, Trypanosoma cruzi [Kimuda 2019]
- ZINC02184332; Trypanosoma brucei brucei, Trypanosoma cruzi [Kimuda 2019]
- ZINC02690799; Trypanosoma brucei brucei, Trypanosoma cruzi [Kimuda 2019]
- ZINC04313814; Trypanosoma brucei brucei, Trypanosoma cruzi [Kimuda 2019]
- ZINC04523829; Trypanosoma brucei brucei, Trypanosoma cruzi [Kimuda 2019]
- ZINC04671320; Trypanosoma brucei brucei, Trypanosoma cruzi [Kimuda 2019]
- ZINC06556964; Trypanosoma brucei brucei, Trypanosoma cruzi [Kimuda 2019]
- ZINC08992677; Trypanosoma brucei brucei, Trypanosoma cruzi [Kimuda 2019]

Ki:
- Ki of substrates 7,8-dihydrofolate and NADPH for the 2 isozymes; Escherichia coli [Baccanari 1977]
- Ki of substrates dihydrofolate, NADPH and acetylpyridine adenine nucleotide; Escherichia coli [Stone 1988]
- Ki-values for the native enzyme are higher than for the recombinant enzyme; Human gammaherpesvirus 8 [Cinquina 2000]
- all the investigated molecules are assumed to act as full competitive inhibitor and analysed according to the non-tight binding Michaelis-Menten model; Trypanosoma brucei brucei [Tassone 2021]
- antifolate inhibition kinetics, overview; Babesia gibsoni [Aboge 2008]
- comparison of inhibition kinetics of wild-type and mutant enzymes with those of the enzyme from Homo sapiens; Pneumocystis jirovecii [Cody 2009b]
- comparison of inhibition kinetics of wild-type and mutant enzymes with those of the enzymes Pneumocystis carinii and Pneumocystis jirovecii; Homo sapiens [Cody 2009b]
- comparison of inhibition kinetics of wild-type enzyme with those of wild-type and mutant enzyme from Homo sapiens; Pneumocystis carinii [Cody 2009b]
- folate antagonists; Gallus gallus [Mell 1968]
- inhibition kinetics; Leishmania braziliensis, Brugia malayi [Osorio 2013, Perez-Abraham 2016]
- inhibition kinetics of wild-type and mutant enzymes, comparison with the inhibition kinetics of enzymes and enzyme mutants from Homo sapiens and Pneumocystis carinii, overview; Pneumocystis jirovecii [Cody 2013]
- inhibition kinetics of wild-type and mutant enzymes, comparison with the inhibition kinetics of enzymes and enzyme mutants from Homo sapiens and Pneumocystis jirovecii, overview; Pneumocystis carinii [Cody 2013]
- inhibition kinetics of wild-type and mutant enzymes, comparison with the inhibition kinetics of enzymes and enzyme mutants from Pneumocystis carinii and Pneumocystis jirovecii, overview; Homo sapiens [Cody 2013]
- inhibition kinetics, overview; Escherichia coli [Srinivasan 2015a, Srinivasan 2015b]
- overview; Salmonella enterica subsp. enterica serovar Typhimurium, Homo sapiens, Trypanosoma brucei [Joyner 1984, Jarabak 1971, Gamarro 1995]
- overview, effect of methotrexate and trimethoprim; Bacteria, vertebrata, protozoa [Kraut 1987, Freisheim 1984]
- stopped-flow inhibition kinetics, molecular modeling, overview; Homo sapiens [Sanchez-del-Campo 2009]
- 0.00000000002 mM for methotrexate (recombinant enzyme); Pneumocystis carinii [Delves 1993]
- 0.000000002 mM for methotrexate (pH 7.4, 37°C, mutant Q35K); Homo sapiens [Cody 2009b]
- 0.000000003 mM for methotrexate (pH 7.4, 37°C, mutant N64S); Homo sapiens [Cody 2009b]
- 0.0000000061 mM for methotrexate; Homo sapiens [Jarabak 1971]
- 0.000000007 mM for methotrexate; Lactobacillus leichmannii [Rao 2000]
- 0.0000000078 mM for aminopterin; Homo sapiens [Jarabak 1971]
- 0.000000009 mM for methotrexate (isozyme type III, R-plasmid encoded); Salmonella enterica subsp. enterica serovar Typhimurium [Joyner 1984]
- 0.000000009 mM for methotrexate (recombinant enzyme); Homo sapiens [Cinquina 2000]
- 0.000000014 mM for methotrexate (pH 7.4, 37°C, wild-type enzyme); Pneumocystis carinii [Cody 2009b]
- 0.000000016 mM for methotrexate (recombinant enzyme derived from E. coli); Pneumocystis carinii [Ma 2000]
- 0.000000019 mM for methotrexate (pH 7.4, 37°C, mutant Q35K/N64F); Homo sapiens [Cody 2009b]
- 0.0000000289 mM for methotrexate (25°C); Stenotrophomonas maltophilia [Navarro-Martinez 2007]
- 0.000000029 mM for methotrexate (pH 7.4, 37°C, mutant N64F); Homo sapiens [Cody 2009b]
- 0.00000003 mM for 3-(2-(3-[(2,4-diamino-6-ethylpyrimidin-5-yl)oxy]propoxy)phenyl)propanoic acid (pH 6, temperature not specified in the publication, isolate PKNY146CSP); Plasmodium knowlesi [Ittarat 2018]
- 0.000000031 mM for methotrexate (wild-type, pH 7.6, 23°C); Homo sapiens [Fossati 2008, Volpato 2007]
- 0.000000042 mM for methotrexate (pH 7.4, 37°C, wild-type enzyme); Pneumocystis jirovecii [Cody 2009b]
- 0.000000047 mM for methotrexate (pH 7.4, 37°C, mutant Q35S); Homo sapiens [Cody 2009b]
- 0.000000047 mM for methotrexate (pH 7.4, 37°C, mutant Q35S/N64S); Homo sapiens [Cody 2009b]
- 0.00000005 mM for pyrimethamine (pH 6, temperature not specified in the publication, isolate PKNY146CSP); Plasmodium knowlesi [Ittarat 2018]
- 0.000000063 mM for methotrexate (pH 7.4, 37°C, mutant K37Q); Pneumocystis carinii [Cody 2009b]
- 0.000000093 mM for methotrexate (pH 7.4, 37°C, wild-type enzyme); Homo sapiens [Cody 2009b]
- 0.000000095 mM for methotrexate (pH 7.4, 25°C, recombinant enzyme); Trypanosoma brucei [Gibson 2016]
- 0.0000001 mM for methotrexate (recombinant enzyme); Leishmania major [Nare 1997]
- 0.00000011 mM for cycloguanil (pH 6, temperature not specified in the publication, isolate PKNY146CSP); Plasmodium knowlesi [Ittarat 2018]
- 0.00000012 mM for pyrimethamine (mutant K27E, pH 5.0, 25°C); Plasmodium falciparum [Japrung 2005]
- 0.00000015 mM for methotrexate (recombinant from E. coli); Candida albicans [Baccanari 1989]
- 0.00000016 mM for pyrimethamine (wild-type); Plasmodium vivax [Kongsaeree 2005]
- 0.0000002 mM for iclaprim (wild-type enzyme); Staphylococcus aureus [Oefner 2009]
- 0.0000002 mM for methotrexate; Human gammaherpesvirus 8 [Cinquina 2000]
- 0.0000002 mM for pyrimethamine (mutant Y35G/F37L, pH 5.0, 25°C); Plasmodium falciparum [Japrung 2005]
- 0.00000022 mM for Ar-102 (wild-type enzyme); Staphylococcus aureus [Oefner 2009]
- 0.00000023 mM for AR-101 (wild-type enzyme); Staphylococcus aureus [Oefner 2009]
- 0.00000023 mM for methotrexate (recombinant bifunctional enzyme); Trypanosoma brucei [Gamarro 1995]
- 0.00000023 mM for trimetrexate (recombinant enzyme derived from E. coli); Pneumocystis carinii [Ma 2000]
- 0.00000024 mM for cycloguanil (mutant K27E, pH 5.0, 25°C); Plasmodium falciparum [Japrung 2005]
- 0.00000026 mM for 2,4-diamino-6-[(2',5'-dichloroanilino)methyl]pyrido[2,3-d]pyrimidine (mutant K37Q enzyme, pH 7.4, 37°C); Pneumocystis carinii [Cody 2013]
- 0.00000028 mM for cycloguanil (mutant Y35G/F37L, pH 5.0, 25°C); Plasmodium falciparum [Japrung 2005]
- 0.00000028 mM for pyrimethamine (recombinant bifunctional enzyme); Trypanosoma brucei [Gamarro 1995]
- 0.0000003 mM for 5-(3,4-dichlorophenyl)-6-ethylpyrimidine-2,4-diamine (wild-type, pH 7.0, 25°C); Homo sapiens [Kamchonwongpaisan 2005]
- 0.0000003 mM for 5-(4-bromophenyl)-6-ethylpyrimidine-2,4-diamine (wild-type, pH 7.0, 25°C); Plasmodium falciparum [Kamchonwongpaisan 2005]
- 0.0000003 mM for 5-(4-chlorophenyl)-6-ethylpyrimidine-2,4-diamine (wild-type, pH 7.0, 25°C); Plasmodium falciparum [Kamchonwongpaisan 2005]
- 0.0000003 mM for 5-(4-chlorophenyl)-6-isobutylpyrimidine-2,4-diamine (wild-type, pH 7.0, 25°C); Plasmodium falciparum [Kamchonwongpaisan 2005]
- 0.0000003 mM for 5-(4-chlorophenyl)-6-isopropylpyrimidine-2,4-diamine (wild-type, pH 7.0, 25°C); Plasmodium falciparum [Kamchonwongpaisan 2005]
- 0.0000003 mM for methotrexate; Heliothis virescens [Walker 2000]
- 0.00000037 mM for pyrimethamine (trimethoprim-sensitive strain); Plasmodium berghei [Ferone 1970]
- 0.00000044 mM for WR99210 (wild-type, 25°C, pH 7.0); Plasmodium falciparum [Kamchonwongpaisan 2007]
- 0.0000005 mM for 5-(4-chlorophenyl)-6-propylpyrimidine-2,4-diamine (wild-type, pH 7.0, 25°C); Plasmodium falciparum [Kamchonwongpaisan 2005]
- 0.0000005 mM for methotrexate (pH 6, 25°C); Brugia malayi [Tobias 2018]
- 0.0000005 mM for methyl 4-[2,6-diamino-5-(3-chlorophenyl)pyrimidin-4-yl]butanoate (wild-type, pH 7.0, 25°C); Plasmodium falciparum [Kamchonwongpaisan 2005]
- 0.0000005 mM for pemetrexed (wild-type, pH 7.6, 23°C); Homo sapiens [Fossati 2008]
- 0.00000057 mM for pyrimethamine (mutant Y35L/F37T, pH 5.0, 25°C); Plasmodium falciparum [Japrung 2005]
- 0.00000058 mM for 2,4-diamino-6-[(2',5'-dichloroanilino)methyl]pyrido[2,3-d]pyrimidine (recombinant mutant N64F enzyme, pH 7.4, 37°C); Homo sapiens [Cody 2013]
- 0.000000597 mM for trimetrexate (pH 7.4, 25°C, recombinant enzyme); Trypanosoma brucei [Gibson 2016]
- 0.0000006 mM for cycloguanil (mutant Y35Q/F37R, pH 5.0, 25°C); Plasmodium falciparum [Japrung 2005]
- 0.0000006 mM for methyl 4-(2,6-diamino-5-phenylpyrimidin-4-yl)butanoate (wild-type, pH 7.0, 25°C); Plasmodium falciparum [Kamchonwongpaisan 2005]
- 0.0000006 mM for pyrimethamine (wild-type, pH 5.0, 25°C); Plasmodium falciparum [Japrung 2005]
- 0.00000061 mM for aminopterin; Human gammaherpesvirus 8 [Cinquina 2000]
- 0.00000061 mM for pyrimethamine (mutant Y35Q/F37R, pH 5.0, 25°C); Plasmodium falciparum [Japrung 2005]
- 0.0000007 mM for (E)-1-(1-cyclopropyl-6,7-dimethoxyphthalazin-2(1H)-yl)-3-(5-((2,4-diaminopyrimidin-5-yl)methyl)-2,3-dimethoxyphenyl)prop-2-en-1-one (30°C, pH not specified in the publication); Staphylococcus aureus [BRENDA reference 764628]
- 0.0000007 mM for methotrexate (pH 6, 25°C); Wuchereria bancrofti [Tobias 2018]
- 0.00000071 mM for 2,4-diamino-6-[(2',5'-dichloroanilino)methyl]pyrido[2,3-d]pyrimidine (mutant K37Q/F69N enzyme, pH 7.4, 37°C); Pneumocystis carinii [Cody 2013]
- 0.00000072 mM for pyrimethamine (wild-type, 25°C, pH 7.0); Plasmodium falciparum [Kamchonwongpaisan 2007]
- 0.00000078 mM for 4-(N-[(2,4-Diamino-6-pteridyl)methyl]-N-methylamino)benzoate; Homo sapiens [Jarabak 1971]
- 0.0000008 mM for 2,4-diamino-6-[(2',5'-dichloroanilino)methyl]pyrido[2,3-d]pyrimidine (mutant K37S enzyme, pH 7.4, 37°C); Pneumocystis jirovecii [Cody 2013]
- 0.0000008 mM for 5-(3-chlorophenyl)-6-ethylpyrimidine-2,4-diamine (wild-type, pH 7.0, 25°C); Plasmodium falciparum [Kamchonwongpaisan 2005]
- 0.00000085 mM for WR99210 (mutant N51I/C59R/S108N/I164L/K96N, pH 7.0); Plasmodium falciparum [Japrung 2007]
- 0.0000009 mM for 6-ethyl-5-(4-methoxyphenyl)pyrimidine-2,4-diamine (wild-type, pH 7.0, 25°C); Plasmodium falciparum [Kamchonwongpaisan 2005]
- 0.0000009 mM for AR-101 (mutant F98Y); Staphylococcus aureus [Oefner 2009]
- 0.0000009 mM for WR99210 (mutant enzyme T86S, in 50 mM TES, pH 7.0, at 37°C); Trypanosoma brucei [Vanichtanankul 2011]
- 0.000001 mM for 5-(3,4-dichlorophenyl)-6-ethylpyrimidine-2,4-diamine (wild-type, pH 7.0, 25°C); Plasmodium falciparum [Kamchonwongpaisan 2005]
- 0.000001 mM for cycloguanil (wild-type, 25°C, pH 7.0); Plasmodium falciparum [Kamchonwongpaisan 2007]
- 0.000001 mM for isoniazid; Mycobacterium tuberculosis [Argyrou 2006]

References:
[Kraut 1987] Kraut, J.; Matthews, D.A. Dihydrofolate reductase (1987), Biol. Macromol. and Assem. (Junak, F. , McPherson, eds. ), 3, 1-71.
[Freisheim 1984] Freisheim, J.H.; Matthews, D.A. The comparative biochemistry of dihydrofolate reductase (1984), Folate Antagonists Ther. Agents (Sirotnak, F. M. , ed. ), 1, 69-131.
[Roth 1986] Roth, B. Design of dihydrofolate reductase inhibitors from X-ray crystal structures (1986), Fed. Proc., 45, 2765-2772.
[Stone 1988] Stone, S.R.; Morrison, J.F. Dihydrofolate reductase from Escherichia coli: the kinetic mechanism with NADPH and reduced acetylpyridine adenine dinucleotide phosphate as substrates (1988), Biochemistry, 27, 5493-5499.
[Gutteridge 1969] Gutteridge, W.E.; McCormack, J.J.; Jaffee, J.J. Presence and properties of dihydrofolate reductases within the genus Crithidia (1969), Biochim. Biophys. Acta, 178, 453-458.
[Oe 1983] Oe, H.; Kohashi, M.; Iwai, K. The occurence and properties of pteridine reductase: dihydrofolate reductase in Crithidia fasciculata (1983), Agric. Biol. Chem., 47, 251-258.
[Iwai 1981] Iwai, K.; Kohashi, M.; Oe, H. Purification and properties of dihydrofolate reductase from Crithidia fasciculata (1981), Agric. Biol. Chem., 45, 113-120.
[Nixon 1968] Nixon, P.F.; Blakley, R.J. Dihydrofolate reductase of Streptococcus faecium. II. Purification and some properties of two dihydrofolate reductases from the amethopterin-resistant mutant Streptococcus faecium var. durans strain A (1968), J. Biol. Chem., 243, 4722-4731.
[Baccanari 1975] Baccanari, D.; Phillips, A.; Smith, S.; Sinski, D.; Burchall, J. Purification and properties of Escherichia coli dihydrofolate reductase (1975), Biochemistry, 14, 5267-5273.
[Baccanari 1977] Baccanari, D.P.; Averett, D.; Briggs, C.; Burchall, J. Escherichia coli dihydrofolate reductase: isolation and characterization of two isozymes (1977), Biochemistry, 16, 3566-3572.
[Poe 1979] Poe, M.; Breeze, A.S.; Wu, J.K.; Short, C.R.; Hoogsteen, K. Dihydrofolate reductase from trimethoprim-resistant Escherichia coli MB 3746 and MB 3747. Purification, amino acid composition, and some kinetic properties (1979), J. Biol. Chem., 254, 1799-1805.
[Joyner 1984] Joyner, S.S.; Fling, M.E.; Stone, D.; Baccanari, D.P. Characterization of an R-plasmid dihydrofolate reductase with a monomeric structure (1984), J. Biol. Chem., 259, 5851-5856.
[Ratnam 1987] Ratnam, S.; Delcamp, T.J.; Hynes, J.B.; Freisheim, J.H. Purification and characterization of dihydrofolate reductase from soybean seedlings (1987), Arch. Biochem. Biophys., 255, 279-289.
[Ferone 1970] Ferone, R. Dihydrofolate reductase from pyrimethamine-resistant Plasmodium berghei (1970), J. Biol. Chem., 245, 850-854.
[Nagelschmidt 1972] Nagelschmidt, M.; Jaenicke, L. Dihydrofolate reductase from bakers yeast. Purification and properties (1972), Hoppe-Seyler's Z. Physiol. Chem., 353, 773-781.
[Baccanari 1989] Baccanari, D.P.; Tansik, R.L.; Joyner, S.S.; Fling, M.E.; Smith, P.L. Characterization of Candida albicans dihydrofolate reductase (1989), J. Biol. Chem., 264, 1100-1107.
[Burns 1989] Burns, J.L.; Lien, D.M.; Hedin, L.A. Isolation and characterization of dihydrofolate reductase from trimethoprim-susceptible and trimethoprim-resistant Pseudomonas cepacia (1989), Antimicrob. Agents Chemother., 33, 1247-1251.
[Baccanari 1984] Baccanari, D.P.; Tansik, R.L.; Paterson, S.J.; Stone, D. Characterization and amino acid sequence of Neisseria gonorrhoeae dihydrofolate reductase (1984), J. Biol. Chem., 259, 12291-12298.
[Al-Rubeai 1986] Al-Rubeai, M.; Dale, J.W. Purification and characterization of dihydrofolate reductase from Mycobacterium phlei (1986), Biochem. J., 235, 301-303.
[Jarabak 1971] Jarabak, J.; Bachur, N.R. A soluble dihydrofolate reductase from human placenta: purification and properties (1971), Arch. Biochem. Biophys., 142, 417-425.
[Mell 1968] Mell, G.P.; Whiteley, J.M.; Huennekens, F.M. Purification of dihydrofolate reductase via amethopterin-aminoethyl starch (1968), J. Biol. Chem., 243, 6074-6075.
[Gauldie 1973] Gauldie, J.; Marshall, L.; Hillcoat, B.L. Purification and properties of dihydrofolate reductase from cultured mammalian cells (1973), Biochem. J., 133, 349-356.
[Haber 1981] Haber, D.A.; Beverley, S.M.; Kiely, M.L.; Schimke, R.T. Properties of an altered dihydrofolate reductase encoded by amplified genes in cultured mouse fibroblasts (1981), J. Biol. Chem., 256, 9501-9510.
[Ma 2000] Ma, L.; Kovacs, J.A. Expression and characterization of recombinant human-derived Pneumocystis carinii dihydrofolate reductase (2000), Antimicrob. Agents Chemother., 44, 3092-3096.
[Delves 1993] Delves, C.J.; Ballantine, S.P.; Tansik, R.L.; Baccanari, D.P.; Stammers, D.K. Refolding of recombinant Pneumocystis carinii dihydrofolate reductase and characterization of the enzyme (1993), Protein Expr. Purif., 4, 16-23.
[Rao 2000] Rao, K.N. Purification and characterization of dihydrofolate reductase from Lactobacillus leichmannii (2000), Indian J. Biochem. Biophys., 37, 121-129.
[Ortenberg 2000] Ortenberg, R.; Rozenblatt-Rosen, O.; Mevarech, M. The extremely halophilic archaeon Haloferax volcanii has two very different dihydrofolate reductases (2000), Mol. Microbiol., 35, 1493-1505.
[Gamarro 1995] Gamarro, F.; Yu, P.L.; Zhao, J.; Edman, U.; Greene, P.J.; Santi, D. Trypanosoma brucei dihydrofolate reductase-thymidylate synthase: gene isolation and expression and characterization of the enzyme (1995), Mol. Biochem. Parasitol., 72, 11-22.
[Cinquina 2000] Cinquina, C.C.; Grogan, E.; Sun, R.; Lin, S.F.; Beardsley, G.P.; Miller, G. Dihydrofolate reductase from Kaposi's sarcoma-associated herpesvirus (2000), Virology, 268, 201-217.
[Tahar 2001] Tahar, R.; de Pecoulas, P.E.; Basco, L.K.; Chiadmi, M.; Mazabraud, A. Kinetic properties of dihydrofolate reductase from wild-type and mutant Plasmodium vivax expressed in Escherichia coli (2001), Mol. Biochem. Parasitol., 113, 241-249.
[Walker 2000] Walker, V.K.; Tyshenko, M.G.; Kuiper, M.J.; Dargar, R.V.; Yuhas, D.A.; Cruickshank, P.A.; Chaguturu, R. Tobacco budworm dihydrofolate reductase is a promising target for insecticide discovery (2000), Eur. J. Biochem., 267, 394-402.
[Nare 1997] Nare, B.; Hardy, L.W.; Beverley, S.M. The roles of pteridine reductase 1 and dihydrofolate reductase-thymidylate synthase in pteridine metabolism in the protozoan parasite Leishmania major (1997), J. Biol. Chem., 272, 13883-13891.
[White 2004] White, E.L.; Ross, L.J.; Cunningham, A.; Escuyer, V. Cloning, expression, and characterization of Mycobacterium tuberculosis dihydrofolate reductase (2004), FEMS Microbiol. Lett., 232, 101-105.
[Xu 2003] Xu, Y.; Feller, G.; Gerday, C.; Glansdorff, N. Moritella cold-active dihydrofolate reductase: are there natural limits to optimization of catalytic efficiency at low temperature? (2003), J. Bacteriol., 185, 5519-5526.
[Kamchonwongpaisan 2005] Kamchonwongpaisan, S.; Vanichtanankul, J.; Tarnchompoo, B.; Yuvaniyama, J.; Taweechai, S.; Yuthavong, Y. Stoichiometric selection of tight-binding inhibitors by wild-type and mutant forms of malarial (Plasmodium falciparum) dihydrofolate reductase (2005), Anal. Chem., 77, 1222-1227.
[Sekiguchi 2005] Sekiguchi, J.; Tharavichitkul, P.; Miyoshi-Akiyama, T.; Chupia, V.; Fujino, T.; Araake, M.; Irie, A.; Morita, K.; Kuratsuji, T.; Kirikae, T. Cloning and characterization of a novel trimethoprim-resistant dihydrofolate reductase from a nosocomial isolate of Staphylococcus aureus CM.S2 (IMCJ1454) (2005), Antimicrob. Agents Chemother., 49, 3948-3951.
[Redecke 2007] Redecke, L.; Brehm, M.A.; Bredehorst, R. Cloning and characterization of dihydrofolate reductase from a facultative alkaliphilic and halotolerant bacillus strain (2007), Extremophiles, 11, 75-83.
[Argyrou 2006] Argyrou, A.; Vetting, M.W.; Aladegbami, B.; Blanchard, J.S. Mycobacterium tuberculosis dihydrofolate reductase is a target for isoniazid (2006), Nat. Struct. Mol. Biol., 13, 408-413.
[Kongsaeree 2005] Kongsaeree, P.; Khongsuk, P.; Leartsakulpanich, U.; Chitnumsub, P.; Tarnchompoo, B.; Walkinshaw, M.D.; Yuthavong, Y. Crystal structure of dihydrofolate reductase from Plasmodium vivax: pyrimethamine displacement linked with mutation-induced resistance (2005), Proc. Natl. Acad. Sci. USA, 102, 13046-13051.
[Japrung 2005] Japrung, D.; Chusacultanachai, S.; Yuvaniyama, J.; Wilairat, P.; Yuthavong, Y. A simple dual selection for functionally active mutants of Plasmodium falciparum dihydrofolate reductase with improved solubility (2005), Protein Eng. Des. Sel., 18, 457-464.
[Cody 2005b] Cody, V.; Chisum, K.; Pope, C.; Queener, S.F. Purification and characterization of human-derived Pneumocystis jirovecii dihydrofolate reductase expressed in Sf21 insect cells and in Escherichia coli (2005), Protein Expr. Purif., 40, 417-423.
[Japrung 2007] Japrung, D.; Leartsakulpanich, U.; Chusacultanachai, S.; Yuthavong, Y. Conflicting requirements of Plasmodium falciparum dihydrofolate reductase mutations conferring resistance to pyrimethamine-WR99210 combination (2007), Antimicrob. Agents Chemother., 51, 4356-4360.
[Shibasaki 2008] Shibasaki, S.; Sakata, K.; Ishii, J.; Kondo, A.; Ueda, M. Development of a yeast protein fragment complementation assay (PCA) system using dihydrofolate reductase (DHFR) with specific additives (2008), Appl. Microbiol. Biotechnol., 80, 735-743.
[Kao 2008] Kao, T.T.; Wang, K.C.; Chang, W.N.; Lin, C.Y.; Chen, B.H.; Wu, H.L.; Shi, G.Y.; Tsai, J.N.; Fu, T.F. Characterization and comparative studies of zebrafish and human recombinant dihydrofolate reductases-inhibition by folic acid and polyphenols (2008), Drug Metab. Dispos., 36, 508-516.
[Boeck 2007] Boeck, R.A.; Soulages, J.L.; Barrow, W.W. Substrate and inhibitor specificity of Mycobacterium avium dihydrofolate reductase (2007), FEBS J., 274, 3286-3298.
[Kamchonwongpaisan 2007] Kamchonwongpaisan, S.; Vanichtanankul, J.; Taweechai, S.; Chitnumsub, P.; Yuthavong, Y. The role of tryptophan-48 in catalysis and binding of inhibitors of Plasmodium falciparum dihydrofolate reductase (2007), Int. J. Parasitol., 37, 787-793.
[Fossati 2008] Fossati, E.; Volpato, J.P.; Poulin, L.; Guerrero, V.; Dugas, D.A.; Pelletier, J.N. 2-tier bacterial and in vitro selection of active and methotrexate-resistant variants of human dihydrofolate reductase (2008), J. Biomol. Screen., 13, 504-514.
[Navarro-Martinez 2007] Navarro-Martinez, M.D.; Cabezas-Herrera, J.; Garcia-Canovas, F.; Rodriguez-Lopez, J.N. Inhibition of Stenotrophomonas maltophilia dihydrofolate reductase by methotrexate: a single slow-binding process (2007), J. Enzyme Inhib. Med. Chem., 22, 377-382.
[ONeil 2007] ONeil, M.T.; Korsinczky, M.L.; Gresty, K.J.; Auliff, A.; Cheng, Q. A novel Plasmodium falciparum expression system for assessing antifolate resistance caused by mutant P. vivax dihydrofolate reductase-thymidylate synthase (2007), J. Infect. Dis., 196, 467-474.
[Pelphrey 2007] Pelphrey, P.M.; Popov, V.M.; Joska, T.M.; Beierlein, J.M.; Bolstad, E.S.; Fillingham, Y.A.; Wright, D.L.; Anderson, A.C. Highly efficient ligands for dihydrofolate reductase from Cryptosporidium hominis and Toxoplasma gondii inspired by structural analysis (2007), J. Med. Chem., 50, 940-950.
[Gangjee 2008a] Gangjee, A.; Jain, H.D.; Queener, S.F.; Kisliuk, R.L. The effect of 5-alkyl modification on the biological activity of pyrrolo[2,3-d]pyrimidine containing classical and nonclassical antifolates as inhibitors of dihydrofolate reductase and as antitumor and/or antiopportunistic infection agents (2008), J. Med. Chem., 51, 4589-4600.
[Volpato 2007] Volpato, J.P.; Fossati, E.; Pelletier, J.N. Increasing methotrexate resistance by combination of active-site mutations in human dihydrofolate reductase (2007), J. Mol. Biol., 373, 599-611.
[Sienkiewicz 2008] Sienkiewicz, N.; Jaros?awski, S.; Wyllie, S.; Fairlamb, A.H. Chemical and genetic validation of dihydrofolate reductase-thymidylate synthase as a drug target in African trypanosomes (2008), Mol. Microbiol., 69, 520-533.
[Schormann 2008] Schormann, N.; Senkovich, O.; Walker, K.; Wright, D.L.; Anderson, A.C.; Rosowsky, A.; Ananthan, S.; Shinkre, B.; Velu, S.; Chattopadhyay, D. Structure-based approach to pharmacophore identification, in silico screening, and three-dimensional quantitative structure-activity relationship studies for inhibitors of Trypanosoma cruzi dihydrofolate reductase function (2008), Proteins, 73, 889-901.
[Aboge 2008] Aboge, G.O.; Jia, H.; Terkawi, M.A.; Goo, Y.K.; Nishikawa, Y.; Sunaga, F.; Namikawa, K.; Tsuji, N.; Igarashi, I.; Suzuki, H.; Fujisaki, K.; Xuan, X. Cloning, expression and characterization of Babesia gibsoni dihydrofolate reductase-thymidylate synthase: inhibitory effect of antifolates on its catalytic activity and the parasite proliferation (2008), Antimicrob. Agents Chemother., 52, 4072-4080.
[Gangjee 2008c] Gangjee, A.; Qiu, Y.; Li, W.; Kisliuk, R.L. Potent dual thymidylate synthase and dihydrofolate reductase inhibitors: classical and nonclassical 2-amino-4-oxo-5-arylthio-substituted-6-methylthieno[2,3-d]pyrimidine antifolates (2008), J. Med. Chem., 51, 5789-5797.
[Oefner 2009] Oefner, C.; Parisi, S.; Schulz, H.; Lociuro, S.; Dale, G.E. Inhibitory properties and X-ray crystallographic study of the binding of AR-101, AR-102 and iclaprim in ternary complexes with NADPH and dihydrofolate reductase from Staphylococcus aureus (2009), Acta Crystallogr. Sect. D, 65, 751-757.
[Bourne 2009] Bourne, C.R.; Bunce, R.A.; Bourne, P.C.; Berlin, K.D.; Barrow, E.W.; Barrow, W.W. Crystal structure of Bacillus anthracis dihydrofolate reductase with the dihydrophthalazine-based trimethoprim derivative RAB1 provides a structural explanation of potency and selectivity (2009), Antimicrob. Agents Chemother., 53, 3065-3073.
[Bowker 2009] Bowker, K.E.; Caspers, P.; Gaucher, B.; MacGowan, A.P. In vitro activities of three new dihydrofolate reductase inhibitors against clinical isolates of Gram-positive bacteria (2009), Antimicrob. Agents Chemother., 53, 4949-4952.
[Cody 2009b] Cody, V.; Pace, J.; Makin, J.; Piraino, J.; Queener, S.F.; Rosowsky, A. Correlations of inhibitor kinetics for Pneumocystis jirovecii and human dihydrofolate reductase with structural data for human active site mutant enzyme complexes (dagger) (double dagger) (2009), Biochemistry, 48, 1702-1711.
[Adane 2009] Adane, L.; Patel, D.S.; Bharatam, P.V. Shape- and chemical feature-based 3D-pharmacophore model generation and virtual screening: identification of potential leads for P. falciparum DHFR enzyme inhibition (2009), Chem. Biol. Drug Des., 75, 115-126.
[Adane 2008] Adane, L.; Bharatam, P.V. Modelling and informatics in the analysis of P. falciparum DHFR enzyme inhibitors (2008), Curr. Med. Chem., 15, 1552-1569.
[Banjanac 2009] Banjanac, M.; Tatic, I.; Ivezic, Z.; Tomic, S.; Dumic, J. Pyrimido-pyrimidines: A novel class of dihydrofolate reductase inhibitors (2009), Food Technol. Biotechnol., 47, 236-245.
[Gangjee 2008d] Gangjee, A.; Adair, O.O.; Pagley, M.; Queener, S.F. N9-substituted 2,4-diaminoquinazolines: synthesis and biological evaluation of lipophilic inhibitors of Pneumocystis carinii and Toxoplasma gondii dihydrofolate reductase (2008), J. Med. Chem., 51, 6195-6200.
[Beierlein 2008] Beierlein, J.M.; Frey, K.M.; Bolstad, D.B.; Pelphrey, P.M.; Joska, T.M.; Smith, A.E.; Priestley, N.D.; Wright, D.L.; Anderson, A.C. Synthetic and crystallographic studies of a new inhibitor series targeting Bacillus anthracis dihydrofolate reductase (2008), J. Med. Chem., 51, 7532-7540.
[Gangjee 2009b] Gangjee, A.; Li, W.; Kisliuk, R.L.; Cody, V.; Pace, J.; Piraino, J.; Makin, J. Design, synthesis, and X-ray crystal structure of classical and nonclassical 2-amino-4-oxo-5-substituted-6-ethylthieno[2,3-d]pyrimidines as dual thymidylate synthase and dihydrofolate reductase inhibitors and as potential antitumor agents (2009), J. Med. Chem., 52, 4892-4902.
[Frey 2009] Frey, K.M.; Liu, J.; Lombardo, M.N.; Bolstad, D.B.; Wright, D.L.; Anderson, A.C. Crystal structures of wild-type and mutant methicillin-resistant Staphylococcus aureus dihydrofolate reductase reveal an alternate conformation of NADPH that may be linked to trimethoprim resistance (2009), J. Mol. Biol., 387, 1298-1308.
[Kumar 2010] Kumar, M.; Vijayakrishnan, R.; Subba Rao, G. In silico structure-based design of a novel class of potent and selective small peptide inhibitor of Mycobacterium tuberculosis dihydrofolate reductase, a potential target for anti-TB drug discovery (2010), Mol. Divers., 14, 5955-60.
[Sanchez-del-Campo 2009] Sanchez-del-Campo, L.; Tarraga, A.; Montenegro, M.F.; Cabezas-Herrera, J.; Rodriguez-Lopez, J.N. Melanoma activation of 3-o-(3,4,5-trimethoxybenzoyl)-(-)-epicatechin to a potent irreversible inhibitor of dihydrofolate reductase (2009), Mol. Pharm., 6, 883-894.
[Heaslet 2009] Heaslet, H.; Harris, M.; Fahnoe, K.; Sarver, R.; Putz, H.; Chang, J.; Subramanyam, C.; Barreiro, G.; Miller, J. Structural comparison of chromosomal and exogenous dihydrofolate reductase from Staphylococcus aureus in complex with the potent inhibitor trimethoprim (2009), Proteins, 76, 706-717.
[Lee 2010] Lee, J.; Yennawar, N.H.; Gam, J.; Benkovic, S.J. Kinetic and structural characterization of dihydrofolate reductase from Streptococcus pneumoniae (2010), Biochemistry, 49, 195-206.
[Vanichtanankul 2011] Vanichtanankul, J.; Taweechai, S.; Yuvaniyama, J.; Vilaivan, T.; Chitnumsub, P.; Kamchonwongpaisan, S.; Yuthavong, Y. Trypanosomal dihydrofolate reductase reveals natural antifolate resistance (2011), ACS Chem. Biol., 6, 905-911.
[Beierlein 2010] Beierlein, J.M.; Karri, N.G.; Anderson, A.C. Targeted mutations of Bacillus anthracis dihydrofolate reductase condense complex structure-activity relationships (2010), J. Med. Chem., 53, 7327-7336.
[Cody 2013] Cody, V.; Pace, J.; Queener, S.; Adair, O.; Gangjee, A. Kinetic and structural analysis for potent antifolate inhibition of Pneumocystis jirovecii, Pneumocystis carinii, and human dihydrofolate reductases and their active-site variants (2013), Antimicrob. Agents Chemother., 57, 2669-2677 .
[Lamb 2014] Lamb, K.M.; Lombardo, M.N.; Alverson, J.; Priestley, N.D.; Wright, D.L.; Anderson, A.C. Crystal structures of Klebsiella pneumoniae dihydrofolate reductase bound to propargyl-linked antifolates reveal features for potency and selectivity (2014), Antimicrob. Agents Chemother., 58, 7484-7491 .
[Osorio 2013] Osorio, E.; Aguilera, C.; Naranjo, N.; Mari­n, M.; Muskus, C. Biochemical characterization of the bifunctional enzyme dihydrofolate reductase-thymidylate synthase from Leishmania (Viannia) and its evaluation as a drug target (2013), Biomedica, 33, 393-401 .
[Srinivasan 2015a] Srinivasan, B.; Tonddast-Navaei, S.; Skolnick, J. Ligand binding studies, preliminary structure-activity relationship and detailed mechanistic characterization of 1-phenyl-6,6-dimethyl-1,3,5-triazine-2,4-diamine derivatives as inhibitors of Escherichia coli dihydrofolate reductase (2015), Eur. J. Med. Chem., 103, 600-614 .
[Srinivasan 2015b] Srinivasan, B.; Skolnick, J. Insights into the slow-onset tight-binding inhibition of Escherichia coli dihydrofolate reductase detailed mechanistic characterization of pyrrolo [3,2-f] quinazoline-1,3-diamine and its derivatives as novel tight-binding inhibitors (2015), FEBS J., 282, 1922-1938 .
[Gibson 2016] Gibson, M.W.; Dewar, S.; Ong, H.B.; Sienkiewicz, N.; Fairlamb, A.H. Trypanosoma brucei DHFR-TS revisited characterisation of a bifunctional and highly unstable recombinant dihydrofolate reductase-thymidylate synthase (2016), PLoS Negl. Trop. Dis., 10, e0004714 .
[Perez-Abraham 2016] Perez-Abraham, R.; Sanchez, K.; Alfonso, M.; Gubler, U.; Siekierka, J.; Goodey, N. Expression, purification and enzymatic characterization of Brugia malayi dihydrofolate reductase (2016), Protein Expr. Purif., 128, 81-85 .
[BRENDA reference 764628] BRENDA reference 764628 
[Bibi 2021] Bibi, M.; Qureshi, N.; Sadiq, A.; Farooq, U.; Hassan, A.; Shaheen, N.; Asghar, I.; Umer, D.; Ullah, A.; Khan, F.; Salman, M.; Bibi, A.; Rashid, U. Exploring the ability of dihydropyrimidine-5-carboxamide and 5-benzyl-2,4-diaminopyrimidine-based analogues for the selective inhibition of L. major dihydrofolate reductase (2021), Eur. J. Med. Chem., 210, 112986 .
[Kimuda 2019] Kimuda, M.P.; Laming, D.; Hoppe, H.C.; Tastan Bishop, Oe. Identification of novel potential inhibitors of pteridine reductase 1 in Trypanosoma brucei via computational structure-based approaches and in vitro inhibition assays (2019), Molecules, 24, 142 .
[Ittarat 2018] Ittarat, W.; Pornthanakasem, W.; Mungthin, M.; Suwandittakul, N.; Leelayoova, S.; Tarnchompoo, B.; Yuthavong, Y.; Kongkasuriyachai, D.; Leartsakulpanich, U. Characterization of Plasmodium knowlesi dihydrofolate reductase-thymidylate synthase and sensitivity to antifolates (2018), Parasitol. Int., 67, 787-792 .
[Tassone 2021] Tassone, G.; Landi, G.; Linciano, P.; Francesconi, V.; Tonelli, M.; Tagliazucchi, L.; Costi, M.P.; Mangani, S.; Pozzi, C. Evidence of pyrimethamine and cycloguanil analogues as dual inhibitors of Trypanosoma brucei pteridine reductase and dihydrofolate reductase (2021), Pharmaceuticals, 14, 636 .
[Tobias 2018] Tobias, A.M.; Toska, D.; Lange, K.; Eck, T.; Bhat, R.; Janson, C.A.; Rotella, D.P.; Gubler, U.; Goodey, N.M. Expression, purification, and inhibition profile of dihydrofolate reductase from the filarial nematode Wuchereria bancrofti (2018), PLoS ONE, 13, e0197173 .